enoyl-CoA hydratase / 3-hydroxyacyl-CoA dehydrogenase / 3,2-trans-enoyl-CoA isomerase
KEGG ortholog K07514
Symbol: EHHADH
EC: 4.2.1.17, 1.1.1.35, 5.3.3.8

## Reactions catalysed
(S)-3-Hydroxybutanoyl-CoA + NAD+ <=> Acetoacetyl-CoA + NADH + H+ (R01975)
(S)-3-Hydroxybutanoyl-CoA <=> Crotonoyl-CoA + H2O (R03026)
3-Hydroxypropionyl-CoA <=> Propenoyl-CoA + H2O (R03045)
3-Hydroxyisovaleryl-CoA <=> 3-Methylcrotonyl-CoA + H2O (R04137)
(S)-3-Hydroxydodecanoyl-CoA <=> 2-trans-Dodecenoyl-CoA + H2O (R04170)
(2S,3S)-3-Hydroxy-2-methylbutanoyl-CoA + NAD+ <=> 2-Methylacetoacetyl-CoA + NADH + H+ (R04203)
(2S,3S)-3-Hydroxy-2-methylbutanoyl-CoA <=> 2-Methylbut-2-enoyl-CoA + H2O (R04204)
2-Methylprop-2-enoyl-CoA + H2O <=> (S)-3-Hydroxyisobutyryl-CoA (R04224)
(S)-3-Hydroxyhexadecanoyl-CoA + NAD+ <=> 3-Oxopalmitoyl-CoA + NADH + H+ (R04737)
(S)-3-Hydroxyhexadecanoyl-CoA <=> trans-Hexadec-2-enoyl-CoA + H2O (R04738)
(S)-3-Hydroxytetradecanoyl-CoA + NAD+ <=> 3-Oxotetradecanoyl-CoA + NADH (R04739)
(S)-3-Hydroxytetradecanoyl-CoA <=> trans-Tetradec-2-enoyl-CoA + H2O (R04740)
(S)-3-Hydroxydodecanoyl-CoA + NAD+ <=> 3-Oxododecanoyl-CoA + NADH + H+ (R04741)
(S)-Hydroxydecanoyl-CoA + NAD+ <=> 3-Oxodecanoyl-CoA + NADH + H+ (R04743)
(S)-Hydroxydecanoyl-CoA <=> trans-Dec-2-enoyl-CoA + H2O (R04744)
(S)-3-Hydroxyoctanoyl-CoA + NAD+ <=> 3-Oxooctanoyl-CoA + NADH + H+ (R04745)
(S)-3-Hydroxyoctanoyl-CoA <=> trans-Oct-2-enoyl-CoA + H2O (R04746)
(S)-Hydroxyhexanoyl-CoA + NAD+ <=> 3-Oxohexanoyl-CoA + NADH + H+ (R04748)
(S)-Hydroxyhexanoyl-CoA <=> trans-Hex-2-enoyl-CoA + H2O (R04749)
cis,cis-3,6-Dodecadienoyl-CoA <=> trans,cis-Lauro-2,6-dienoyl-CoA (R04756)
Crotonoyl-CoA + H2O <=> 3-Hydroxybutanoyl-CoA (R05595)
(3S)-3-Hydroxyadipyl-CoA + NAD+ <=> 3-Oxoadipyl-CoA + NADH + H+ (R06941)
5-Carboxy-2-pentenoyl-CoA + H2O <=> (3S)-3-Hydroxyadipyl-CoA (R06942)

## Pathways
Fatty acid degradation (map00071)
Valine, leucine and isoleucine degradation (map00280)
Lysine degradation (map00310)
Tryptophan metabolism (map00380)
beta-Alanine metabolism (map00410)
Aminobenzoate degradation (map00627)
Propanoate metabolism (map00640)
Butanoate metabolism (map00650)
Caprolactam degradation (map00930)
Metabolic pathways (map01100)
Biosynthesis of secondary metabolites (map01110)
Microbial metabolism in diverse environments (map01120)
Fatty acid metabolism (map01212)
PPAR signaling pathway (map03320)
Peroxisome (map04146)

## Modules
Lysine degradation, lysine => saccharopine => acetoacetyl-CoA (M00032)
beta-Oxidation (M00087)

## Diseases
Fanconi renotubular syndrome (H01198)

## Functional classification
Enzymes > 1. Oxidoreductases > 1.1  Acting on the CH-OH group of donors > 1.1.1  With NAD+ or NADP+ as acceptor > 1.1.1.35  3-hydroxyacyl-CoA dehydrogenase
Enzymes > 4. Lyases > 4.2  Carbon-oxygen lyases > 4.2.1  Hydro-lyases > 4.2.1.17  enoyl-CoA hydratase
Enzymes > 5. Isomerases > 5.3  Intramolecular oxidoreductases > 5.3.3  Transposing C=C bonds > 5.3.3.8  Delta3-Delta2-enoyl-CoA isomerase

## Genes in model organisms
Homo sapiens (human): EHHADH
Mus musculus (house mouse): Ehhadh
Rattus norvegicus (rat): Ehhadh
Danio rerio (zebrafish): ehhadh

## Cross-references
GO: 0004300 0003857 0004165

## References
Hoefler G et al. cDNA cloning of the human peroxisomal enoyl-CoA hydratase: 3-hydroxyacyl-CoA dehydrogenase bifunctional enzyme and localization to chromosome 3q26.3-3q28: a free left Alu Arm is inserted in the 3' noncoding region. Genomics 19:60-7 (1994) PMID:8188243
Zhao S et al. Regulation of cellular metabolism by protein lysine acetylation. Science 327:1000-4 (2010) doi:10.1126/science.1179689
